Blk: innate immunity interactions
Curated in InnateDB. Organism: Mus musculus.

- Syk physically interacts with Blk (physical interaction). gst pull down, B cell, B-lymphoma cell line, PMID 7797565